Quorum sensing: lsrR lsrK (SMP0453902)

Organism: Escherichia coli K-12
Category: Metabolite Pathway / Signaling

Summary
The regulation of the lsrRK operon. The operon is inhibited by lsrR (Transcriptional regulator) and activated by high concentrations of phospho-AI-2. LsrR binds to the promoter inhibiting crp from binding and transcribing. When phospho-AI-2 is in high concentration, it binds to lsrR changing its shaping. Therefore preventing it from binding to the promoter, allowing crp to bind and transcribe the operon. Phospho-AI-2 comes from the phosphorylation of AI-2 (autoinducer 2) by lsrK (Autoinducer-2 kinase). AI-2 is transported from outside the cell by the lsrABCD transporter. There are two products from this operon: lsrR and lsrK.

Genes in the diagram
lsrB, lsrR, crp, lsrC, lsrD, lsrA, lsrK

Compounds and other labels in the diagram
Adenosine diphosphate; Adenosine triphosphate; autoinducer 2; Hydrogen Ion; Promoter; terminator

References
PMID 34600565, PMID 19636340, PMID 17557827, PMID 36436601, PMID 18245285, PMID 9097039, PMID 9278503, PMID 16738553, PMID 15601708, PMID 6280141, PMID 6280140